Dibutyl Phthalate (part 2 of 7)
Rattus norvegicus, Comparative Toxicogenomics Database, MeSH D003993

- Dibutyl Phthalate affects the reaction [ACMSD protein affects the abundance of Niacin] (PMID 12036039)
- [bisphenol A co-treated with Diethylhexyl Phthalate co-treated with Dibutyl Phthalate] affects the methylation of ACOXL promoter (PMID 23359474)
- [Nanotubes, Carbon co-treated with Dibutyl Phthalate] results in increased expression of ACTA2 mRNA (PMID 37967788)
- Y 27632 affects the reaction [Dibutyl Phthalate affects the expression of ACTA2 mRNA] (PMID 32860865)
- Y 27632 affects the reaction [Dibutyl Phthalate affects the expression of ACTA2 protein] (PMID 32860865)
- Y 27632 inhibits the reaction [Dibutyl Phthalate results in increased expression of ACTA2 mRNA] (PMID 32860865)
- Y 27632 inhibits the reaction [Dibutyl Phthalate results in increased expression of ACTA2 protein] (PMID 32860865)
- [bisphenol A co-treated with Diethylhexyl Phthalate co-treated with Dibutyl Phthalate] affects the methylation of ACTG2 promoter (PMID 23359474)
- [bisphenol A co-treated with Diethylhexyl Phthalate co-treated with Dibutyl Phthalate] affects the methylation of ACTL6A promoter (PMID 23359474)
- [Dibutyl Phthalate co-treated with Diethylhexyl Phthalate co-treated with vinclozolin co-treated with prochloraz co-treated with procymidone co-treated with Linuron co-treated with epoxiconazole co-treated with Dichlorodiphenyl Dichloroethylene] results in decreased expression of ACTN1 mRNA (PMID 25607892)
- [bisphenol A co-treated with Diethylhexyl Phthalate co-treated with Dibutyl Phthalate] affects the methylation of ACTN3 promoter (PMID 23359474)
- [bisphenol A co-treated with Diethylhexyl Phthalate co-treated with Dibutyl Phthalate] affects the methylation of ADRA1A promoter (PMID 23359474)
- [diethyl phthalate co-treated with Diethylhexyl Phthalate co-treated with Dibutyl Phthalate co-treated with diisononyl phthalate co-treated with diisobutyl phthalate co-treated with butylbenzyl phthalate] results in decreased expression of AK5 mRNA (PMID 31199487)
- [bisphenol A co-treated with Diethylhexyl Phthalate co-treated with Dibutyl Phthalate] affects the methylation of AKAP17A promoter (PMID 23359474)
- [bisphenol A co-treated with Diethylhexyl Phthalate co-treated with Dibutyl Phthalate] affects the methylation of ALDH6A1 promoter (PMID 23359474)
- [diethyl phthalate co-treated with Diethylhexyl Phthalate co-treated with Dibutyl Phthalate co-treated with diisononyl phthalate co-treated with diisobutyl phthalate co-treated with butylbenzyl phthalate] results in decreased expression of ALDOC mRNA (PMID 31199487, 37690569)
- [diethyl phthalate co-treated with Diethylhexyl Phthalate co-treated with Dibutyl Phthalate co-treated with diisononyl phthalate co-treated with diisobutyl phthalate co-treated with butylbenzyl phthalate] results in increased expression of ALDOC protein (PMID 37690569)
- [butylbenzyl phthalate co-treated with Dibutyl Phthalate] results in decreased expression of AMH mRNA (PMID 29969652)
- Dibutyl Phthalate promotes the reaction [4-vinyl-1-cyclohexene dioxide results in decreased expression of AMH protein] (PMID 29969652)
- [bisphenol A co-treated with Diethylhexyl Phthalate co-treated with Dibutyl Phthalate] affects the methylation of AMN1 promoter (PMID 23359474)
- [bisphenol A co-treated with Diethylhexyl Phthalate co-treated with Dibutyl Phthalate] affects the methylation of AMZ2 promoter (PMID 23359474)
- [bisphenol A co-treated with Diethylhexyl Phthalate co-treated with Dibutyl Phthalate] affects the methylation of ANP32A promoter (PMID 23359474)
- [bisphenol A co-treated with Diethylhexyl Phthalate co-treated with Dibutyl Phthalate] affects the methylation of ANP32E promoter (PMID 23359474)
- [bisphenol A co-treated with Diethylhexyl Phthalate co-treated with Dibutyl Phthalate] affects the methylation of AP2A1 promoter (PMID 23359474)
- bisphenol A promotes the reaction [Dibutyl Phthalate results in increased expression of AR mRNA] (PMID 23294617)
- Dibutyl Phthalate promotes the reaction [bisphenol A results in increased expression of AR mRNA] (PMID 23294617)
- Dibutyl Phthalate results in decreased expression of and results in decreased localization of AR protein (PMID 38184977)
- Benzo(a)pyrene promotes the reaction [Dibutyl Phthalate results in decreased expression of ARG1 mRNA] (PMID 35378083)
- Benzo(a)pyrene promotes the reaction [Dibutyl Phthalate results in decreased expression of ARG1 protein] (PMID 35378083)
- Dibutyl Phthalate promotes the reaction [Benzo(a)pyrene results in decreased expression of ARG1 mRNA] (PMID 35378083)
- Dibutyl Phthalate promotes the reaction [Benzo(a)pyrene results in decreased expression of ARG1 protein] (PMID 35378083)
- [bisphenol A co-treated with Diethylhexyl Phthalate co-treated with Dibutyl Phthalate] affects the methylation of ARMCX2 promoter (PMID 23359474)
- [diethyl phthalate co-treated with Diethylhexyl Phthalate co-treated with Dibutyl Phthalate co-treated with diisononyl phthalate co-treated with diisobutyl phthalate co-treated with butylbenzyl phthalate] results in decreased expression of ARNT2 mRNA (PMID 31199487)
- [bisphenol A co-treated with Diethylhexyl Phthalate co-treated with Dibutyl Phthalate] affects the methylation of ASMT promoter (PMID 23359474)
- [bisphenol A co-treated with Diethylhexyl Phthalate co-treated with Dibutyl Phthalate] affects the methylation of ASMTL promoter (PMID 23359474)
- [diethyl phthalate co-treated with Diethylhexyl Phthalate co-treated with Dibutyl Phthalate co-treated with diisononyl phthalate co-treated with diisobutyl phthalate co-treated with butylbenzyl phthalate] results in decreased expression of ASTN1 mRNA (PMID 31199487)
- [diethyl phthalate co-treated with Diethylhexyl Phthalate co-treated with Dibutyl Phthalate co-treated with diisononyl phthalate co-treated with diisobutyl phthalate co-treated with butylbenzyl phthalate] results in decreased expression of ASTN2 mRNA (PMID 31199487)
- [bisphenol A co-treated with Diethylhexyl Phthalate co-treated with Dibutyl Phthalate] affects the methylation of ATF3 promoter (PMID 23359474)
- 4-phenylbutyric acid inhibits the reaction [Dibutyl Phthalate results in increased expression of ATF6 protein] (PMID 26804720)
- [diethyl phthalate co-treated with Diethylhexyl Phthalate co-treated with Dibutyl Phthalate co-treated with diisononyl phthalate co-treated with diisobutyl phthalate co-treated with butylbenzyl phthalate] results in decreased expression of ATP1A3 mRNA (PMID 31199487)
- [bisphenol A co-treated with Diethylhexyl Phthalate co-treated with Dibutyl Phthalate] affects the methylation of ATP5MK promoter (PMID 23359474)
- [bisphenol A co-treated with Diethylhexyl Phthalate co-treated with Dibutyl Phthalate] affects the methylation of B4GALT2 promoter (PMID 23359474)
- [bisphenol A co-treated with Diethylhexyl Phthalate co-treated with Dibutyl Phthalate] affects the methylation of BACC1 promoter (PMID 23359474)
- [Dibutyl Phthalate co-treated with Diethylhexyl Phthalate co-treated with vinclozolin co-treated with prochloraz co-treated with procymidone co-treated with Linuron co-treated with epoxiconazole co-treated with Dichlorodiphenyl Dichloroethylene] results in decreased expression of BACE1 mRNA (PMID 25607892)
- [Dibutyl Phthalate co-treated with Diethylhexyl Phthalate co-treated with vinclozolin co-treated with prochloraz co-treated with procymidone co-treated with Linuron co-treated with epoxiconazole co-treated with Dichlorodiphenyl Dichloroethylene] results in increased expression of BACE2 mRNA (PMID 25607892)
- [bisphenol A co-treated with Diethylhexyl Phthalate co-treated with Dibutyl Phthalate] affects the methylation of BATF promoter (PMID 23359474)
- Y 27632 inhibits the reaction [Dibutyl Phthalate results in increased expression of BAX mRNA] (PMID 39151608)
- [diethyl phthalate co-treated with Diethylhexyl Phthalate co-treated with Dibutyl Phthalate co-treated with diisononyl phthalate co-treated with diisobutyl phthalate co-treated with butylbenzyl phthalate] results in decreased expression of BCAT1 mRNA (PMID 31199487)
- [bisphenol A co-treated with Diethylhexyl Phthalate co-treated with Dibutyl Phthalate] affects the methylation of BCAT2 promoter (PMID 23359474)
- [diethyl phthalate co-treated with Diethylhexyl Phthalate co-treated with Dibutyl Phthalate co-treated with diisononyl phthalate co-treated with diisobutyl phthalate co-treated with butylbenzyl phthalate] results in increased expression of BCL2 mRNA (PMID 35762964)
- taxifolin inhibits the reaction [Dibutyl Phthalate results in decreased expression of BCL2 protein] (PMID 32525071)
- Y 27632 inhibits the reaction [Dibutyl Phthalate results in decreased expression of BCL2 mRNA] (PMID 39151608)
- [bisphenol A co-treated with Diethylhexyl Phthalate co-treated with Dibutyl Phthalate] affects the methylation of BCL9L promoter (PMID 23359474)
- [Dibutyl Phthalate co-treated with Diethylhexyl Phthalate co-treated with vinclozolin co-treated with prochloraz co-treated with procymidone co-treated with Linuron co-treated with epoxiconazole co-treated with Dichlorodiphenyl Dichloroethylene] results in decreased expression of BDNF mRNA (PMID 25607892)
- [diethyl phthalate co-treated with Diethylhexyl Phthalate co-treated with Dibutyl Phthalate co-treated with diisononyl phthalate co-treated with diisobutyl phthalate co-treated with butylbenzyl phthalate] results in decreased expression of BEND6 mRNA (PMID 31199487)
- [bisphenol A co-treated with Diethylhexyl Phthalate co-treated with Dibutyl Phthalate] affects the methylation of BEST2 promoter (PMID 23359474)
- [bisphenol A co-treated with Diethylhexyl Phthalate co-treated with Dibutyl Phthalate] affects the methylation of BIRC6 promoter (PMID 23359474)
- [diethyl phthalate co-treated with Diethylhexyl Phthalate co-treated with Dibutyl Phthalate co-treated with diisononyl phthalate co-treated with diisobutyl phthalate co-treated with butylbenzyl phthalate] results in decreased expression of BPGM mRNA (PMID 31199487)
- [bisphenol A co-treated with Diethylhexyl Phthalate co-treated with Dibutyl Phthalate] affects the methylation of BROX promoter (PMID 23359474)
- [Dibutyl Phthalate co-treated with Diethylhexyl Phthalate co-treated with vinclozolin co-treated with prochloraz co-treated with procymidone co-treated with Linuron co-treated with epoxiconazole co-treated with Dichlorodiphenyl Dichloroethylene] results in increased expression of BSN mRNA (PMID 25607892)
- [bisphenol A co-treated with Diethylhexyl Phthalate co-treated with Dibutyl Phthalate] affects the methylation of C4A promoter (PMID 23359474)
- [bisphenol A co-treated with Diethylhexyl Phthalate co-treated with Dibutyl Phthalate] affects the methylation of CABLES1 promoter (PMID 23359474)
- [Dibutyl Phthalate co-treated with Diethylhexyl Phthalate co-treated with vinclozolin co-treated with prochloraz co-treated with procymidone co-treated with Linuron co-treated with epoxiconazole co-treated with Dichlorodiphenyl Dichloroethylene] results in increased expression of CACNA1A mRNA (PMID 25607892)
- [Dibutyl Phthalate co-treated with Diethylhexyl Phthalate co-treated with vinclozolin co-treated with prochloraz co-treated with procymidone co-treated with Linuron co-treated with epoxiconazole co-treated with Dichlorodiphenyl Dichloroethylene] results in increased expression of CACNA1B mRNA (PMID 25607892)
- [Dibutyl Phthalate co-treated with Diethylhexyl Phthalate co-treated with vinclozolin co-treated with prochloraz co-treated with procymidone co-treated with Linuron co-treated with epoxiconazole co-treated with Dichlorodiphenyl Dichloroethylene] results in increased expression of CACNA1C mRNA (PMID 25607892)
- [Dibutyl Phthalate co-treated with Diethylhexyl Phthalate co-treated with vinclozolin co-treated with prochloraz co-treated with procymidone co-treated with Linuron co-treated with epoxiconazole co-treated with Dichlorodiphenyl Dichloroethylene] results in increased expression of CACNA1D mRNA (PMID 25607892)
- [Dibutyl Phthalate co-treated with Diethylhexyl Phthalate co-treated with vinclozolin co-treated with prochloraz co-treated with procymidone co-treated with Linuron co-treated with epoxiconazole co-treated with Dichlorodiphenyl Dichloroethylene] results in increased expression of CACNA1G mRNA (PMID 25607892)
- [Dibutyl Phthalate co-treated with Diethylhexyl Phthalate co-treated with vinclozolin co-treated with prochloraz co-treated with procymidone co-treated with Linuron co-treated with epoxiconazole co-treated with Dichlorodiphenyl Dichloroethylene] results in decreased expression of CACNA1I mRNA (PMID 25607892)
- [Dibutyl Phthalate co-treated with Diethylhexyl Phthalate co-treated with vinclozolin co-treated with prochloraz co-treated with procymidone co-treated with Linuron co-treated with epoxiconazole co-treated with Dichlorodiphenyl Dichloroethylene] affects the expression of CACNA2D3 mRNA (PMID 25607892)
- [Dibutyl Phthalate co-treated with Diethylhexyl Phthalate co-treated with vinclozolin co-treated with prochloraz co-treated with procymidone co-treated with Linuron co-treated with epoxiconazole co-treated with Dichlorodiphenyl Dichloroethylene] results in increased expression of CACNB1 mRNA (PMID 25607892)
- [Dibutyl Phthalate co-treated with Diethylhexyl Phthalate co-treated with vinclozolin co-treated with prochloraz co-treated with procymidone co-treated with Linuron co-treated with epoxiconazole co-treated with Dichlorodiphenyl Dichloroethylene] results in increased expression of CACNB3 mRNA (PMID 25607892)
- [Dibutyl Phthalate co-treated with Diethylhexyl Phthalate co-treated with vinclozolin co-treated with prochloraz co-treated with procymidone co-treated with Linuron co-treated with epoxiconazole co-treated with Dichlorodiphenyl Dichloroethylene] results in decreased expression of CACNG2 mRNA (PMID 25607892)
- [Dibutyl Phthalate co-treated with Diethylhexyl Phthalate co-treated with vinclozolin co-treated with prochloraz co-treated with procymidone co-treated with Linuron co-treated with epoxiconazole co-treated with Dichlorodiphenyl Dichloroethylene] results in decreased expression of CACNG6 mRNA (PMID 25607892)
- [Dibutyl Phthalate co-treated with Diethylhexyl Phthalate co-treated with vinclozolin co-treated with prochloraz co-treated with procymidone co-treated with Linuron co-treated with epoxiconazole co-treated with Dichlorodiphenyl Dichloroethylene] results in increased expression of CACNG7 mRNA (PMID 25607892)
- [diethyl phthalate co-treated with Diethylhexyl Phthalate co-treated with Dibutyl Phthalate co-treated with diisononyl phthalate co-treated with diisobutyl phthalate co-treated with butylbenzyl phthalate] results in decreased expression of CACNG7 mRNA (PMID 31199487)
- [Dibutyl Phthalate co-treated with Diethylhexyl Phthalate co-treated with vinclozolin co-treated with prochloraz co-treated with procymidone co-treated with Linuron co-treated with epoxiconazole co-treated with Dichlorodiphenyl Dichloroethylene] results in decreased expression of CADM1 mRNA (PMID 25607892)
- [diethyl phthalate co-treated with Diethylhexyl Phthalate co-treated with Dibutyl Phthalate co-treated with diisononyl phthalate co-treated with diisobutyl phthalate co-treated with butylbenzyl phthalate] results in decreased expression of CADM3 mRNA (PMID 31199487)
- [diethyl phthalate co-treated with Diethylhexyl Phthalate co-treated with Dibutyl Phthalate co-treated with diisononyl phthalate co-treated with diisobutyl phthalate co-treated with butylbenzyl phthalate] results in decreased expression of CADPS mRNA (PMID 31199487)
- [bisphenol A co-treated with Diethylhexyl Phthalate co-treated with Dibutyl Phthalate] affects the methylation of CALCA promoter (PMID 23359474)
- [bisphenol A co-treated with Diethylhexyl Phthalate co-treated with Dibutyl Phthalate] affects the methylation of CALCOCO1 promoter (PMID 23359474)
- [Dibutyl Phthalate co-treated with Diethylhexyl Phthalate co-treated with vinclozolin co-treated with prochloraz co-treated with procymidone co-treated with Linuron co-treated with epoxiconazole co-treated with Dichlorodiphenyl Dichloroethylene] results in increased expression of CAMK2B mRNA (PMID 25607892)
- [Dibutyl Phthalate co-treated with Diethylhexyl Phthalate co-treated with vinclozolin co-treated with prochloraz co-treated with procymidone co-treated with Linuron co-treated with epoxiconazole co-treated with Dichlorodiphenyl Dichloroethylene] affects the expression of CAMK2G mRNA (PMID 25607892)
- [diethyl phthalate co-treated with Diethylhexyl Phthalate co-treated with Dibutyl Phthalate co-treated with diisononyl phthalate co-treated with diisobutyl phthalate co-treated with butylbenzyl phthalate] results in decreased expression of CAMK4 mRNA (PMID 31199487)
- [Benzo(a)pyrene co-treated with Dibutyl Phthalate] results in increased cleavage of CASP1 protein (PMID 36592837)
- [Benzo(a)pyrene co-treated with Dibutyl Phthalate] results in increased expression of CASP1 mRNA (PMID 36592837)
- 7-methyl-5-(1-((3-(trifluoromethyl)phenyl)acetyl)-2,3-dihydro-1H-indol-5-yl)-7H-pyrrolo(2,3-d)pyrimidin-4-amine promotes the reaction [Dibutyl Phthalate results in increased activity of CASP3 protein] (PMID 30910607)
- Y 27632 inhibits the reaction [Dibutyl Phthalate results in increased expression of CASP3 protein] (PMID 39151608)
- 7-methyl-5-(1-((3-(trifluoromethyl)phenyl)acetyl)-2,3-dihydro-1H-indol-5-yl)-7H-pyrrolo(2,3-d)pyrimidin-4-amine promotes the reaction [Dibutyl Phthalate results in increased activity of CASP9 protein] (PMID 30910607)
- 2-aminoethoxydiphenyl borate inhibits the reaction [Ascorbic Acid inhibits the reaction [Dibutyl Phthalate results in decreased expression of CAT mRNA]] (PMID 32028152)
- Ascorbic Acid inhibits the reaction [Dibutyl Phthalate results in decreased expression of CAT mRNA] (PMID 28415704, 32028152)
- taxifolin inhibits the reaction [Dibutyl Phthalate results in decreased expression of CAT mRNA] (PMID 32525071)
- [bisphenol A co-treated with Diethylhexyl Phthalate co-treated with Dibutyl Phthalate] affects the methylation of CBLN4 promoter (PMID 23359474)
- [bisphenol A co-treated with Diethylhexyl Phthalate co-treated with Dibutyl Phthalate] affects the methylation of CCDC17 promoter (PMID 23359474)
- Benzo(a)pyrene promotes the reaction [Dibutyl Phthalate results in decreased expression of CCL22 protein] (PMID 35378083)
- Dibutyl Phthalate promotes the reaction [Benzo(a)pyrene results in decreased expression of CCL22 protein] (PMID 35378083)
- [bisphenol A co-treated with Diethylhexyl Phthalate co-treated with Dibutyl Phthalate] affects the methylation of CD276 promoter (PMID 23359474)
- [Dietary Fats co-treated with diethyl phthalate co-treated with Diethylhexyl Phthalate co-treated with Dibutyl Phthalate co-treated with diisononyl phthalate co-treated with diisobutyl phthalate co-treated with butylbenzyl phthalate] results in decreased expression of CD36 mRNA (PMID 30599393)
- [Dibutyl Phthalate co-treated with Diethylhexyl Phthalate co-treated with vinclozolin co-treated with prochloraz co-treated with procymidone co-treated with Linuron co-treated with epoxiconazole co-treated with Dichlorodiphenyl Dichloroethylene] results in decreased expression of CD44 mRNA (PMID 25607892)
- [Dibutyl Phthalate co-treated with Diethylhexyl Phthalate co-treated with vinclozolin co-treated with prochloraz co-treated with procymidone co-treated with Linuron co-treated with epoxiconazole co-treated with Dichlorodiphenyl Dichloroethylene] results in increased expression of CD81 mRNA (PMID 25607892)
- benzyloxycarbonylleucyl-leucyl-leucine aldehyde inhibits the reaction [Dibutyl Phthalate results in decreased expression of CDH1 protein] (PMID 39461407)
- Chloroquine inhibits the reaction [Dibutyl Phthalate results in decreased expression of CDH1 mRNA] (PMID 30053495)
- Chloroquine inhibits the reaction [Dibutyl Phthalate results in decreased expression of CDH1 protein] (PMID 30053495)
- Cycloheximide inhibits the reaction [Dibutyl Phthalate results in decreased expression of CDH1 mRNA] (PMID 39461407)
- Cycloheximide promotes the reaction [necrostatin-1 inhibits the reaction [Dibutyl Phthalate results in decreased expression of CDH1 protein]] (PMID 39461407)
- necrostatin-1 inhibits the reaction [Dibutyl Phthalate results in decreased expression of CDH1 protein] (PMID 39461407)
- Sirolimus promotes the reaction [Dibutyl Phthalate results in decreased expression of CDH1 mRNA] (PMID 30053495)
- Sirolimus promotes the reaction [Dibutyl Phthalate results in decreased expression of CDH1 protein] (PMID 30053495)
- Y 27632 affects the reaction [Dibutyl Phthalate affects the expression of CDH1 mRNA] (PMID 32860865)
- Y 27632 affects the reaction [Dibutyl Phthalate affects the expression of CDH1 protein] (PMID 32860865)
- Y 27632 inhibits the reaction [Dibutyl Phthalate results in decreased expression of CDH1 mRNA] (PMID 32860865)
- Y 27632 inhibits the reaction [Dibutyl Phthalate results in decreased expression of CDH1 protein] (PMID 32860865)
- [bisphenol A co-treated with Diethylhexyl Phthalate co-treated with Dibutyl Phthalate] affects the methylation of CDH11 promoter (PMID 23359474)
- Chloroquine inhibits the reaction [Dibutyl Phthalate results in increased expression of CDH2 mRNA] (PMID 30053495)
- Chloroquine inhibits the reaction [Dibutyl Phthalate results in increased expression of CDH2 protein] (PMID 30053495)
- necrostatin-1 inhibits the reaction [Dibutyl Phthalate results in increased expression of CDH2 protein] (PMID 39461407)
- Sirolimus promotes the reaction [Dibutyl Phthalate results in increased expression of CDH2 mRNA] (PMID 30053495)
- Sirolimus promotes the reaction [Dibutyl Phthalate results in increased expression of CDH2 protein] (PMID 30053495)
- [bisphenol A co-treated with Diethylhexyl Phthalate co-treated with Dibutyl Phthalate] affects the methylation of CDH8 promoter (PMID 23359474)
- [diethyl phthalate co-treated with Diethylhexyl Phthalate co-treated with Dibutyl Phthalate co-treated with diisononyl phthalate co-treated with diisobutyl phthalate co-treated with butylbenzyl phthalate] affects the expression of CDK4 mRNA (PMID 35762964)
- Ascorbic Acid inhibits the reaction [Dibutyl Phthalate results in increased expression of CDKN1A mRNA] (PMID 28415704)
- Ascorbic Acid inhibits the reaction [Dibutyl Phthalate results in increased expression of CDKN1A protein] (PMID 28415704)
- [diethyl phthalate co-treated with Diethylhexyl Phthalate co-treated with Dibutyl Phthalate co-treated with diisononyl phthalate co-treated with diisobutyl phthalate co-treated with butylbenzyl phthalate] results in decreased expression of CDKN1A mRNA (PMID 35762964)
- Dibutyl Phthalate inhibits the reaction [CEBPB binds to CYP11A1 promoter] (PMID 17884934)
- Dibutyl Phthalate inhibits the reaction [CEBPB binds to CYP17A1 promoter] (PMID 17884934)
- Dibutyl Phthalate inhibits the reaction [CEBPB binds to STAR promoter] (PMID 17884934)
- [diethyl phthalate co-treated with Diethylhexyl Phthalate co-treated with Dibutyl Phthalate co-treated with diisononyl phthalate co-treated with diisobutyl phthalate co-treated with butylbenzyl phthalate] results in decreased expression of CELSR3 mRNA (PMID 31199487)
- [bisphenol A co-treated with Diethylhexyl Phthalate co-treated with Dibutyl Phthalate] affects the methylation of CEP55 promoter (PMID 23359474)
- [bisphenol A co-treated with Diethylhexyl Phthalate co-treated with Dibutyl Phthalate] affects the methylation of CEP85 promoter (PMID 23359474)
- [Dibutyl Phthalate co-treated with Diethylhexyl Phthalate co-treated with vinclozolin co-treated with prochloraz co-treated with procymidone co-treated with Linuron co-treated with epoxiconazole co-treated with Dichlorodiphenyl Dichloroethylene] results in increased expression of CHGA mRNA (PMID 25607892)
- [diethyl phthalate co-treated with Diethylhexyl Phthalate co-treated with Dibutyl Phthalate co-treated with diisononyl phthalate co-treated with diisobutyl phthalate co-treated with butylbenzyl phthalate] results in decreased expression of CHGA mRNA (PMID 31199487)
- [diethyl phthalate co-treated with Diethylhexyl Phthalate co-treated with Dibutyl Phthalate co-treated with diisononyl phthalate co-treated with diisobutyl phthalate co-treated with butylbenzyl phthalate] results in decreased expression of CHGB mRNA (PMID 31199487)
- [diethyl phthalate co-treated with Diethylhexyl Phthalate co-treated with Dibutyl Phthalate co-treated with diisononyl phthalate co-treated with diisobutyl phthalate co-treated with butylbenzyl phthalate] results in decreased expression of CITED1 mRNA (PMID 31199487)
- necrostatin-1 inhibits the reaction [Dibutyl Phthalate results in decreased expression of CLDN1 protein] (PMID 39461407)
- [diethyl phthalate co-treated with Diethylhexyl Phthalate co-treated with Dibutyl Phthalate co-treated with diisononyl phthalate co-treated with diisobutyl phthalate co-treated with butylbenzyl phthalate] results in decreased expression of CLSTN3 mRNA (PMID 31199487)
- [bisphenol A co-treated with Diethylhexyl Phthalate co-treated with Dibutyl Phthalate] affects the methylation of CNKSR3 promoter (PMID 23359474)
- [diethyl phthalate co-treated with Diethylhexyl Phthalate co-treated with Dibutyl Phthalate co-treated with diisononyl phthalate co-treated with diisobutyl phthalate co-treated with butylbenzyl phthalate] results in decreased expression of CNTNAP1 mRNA (PMID 31199487)
- 7-methyl-5-(1-((3-(trifluoromethyl)phenyl)acetyl)-2,3-dihydro-1H-indol-5-yl)-7H-pyrrolo(2,3-d)pyrimidin-4-amine promotes the reaction [Dibutyl Phthalate results in decreased expression of COX4I1 protein] (PMID 30910607)
- [diethyl phthalate co-treated with Diethylhexyl Phthalate co-treated with Dibutyl Phthalate co-treated with diisononyl phthalate co-treated with diisobutyl phthalate co-treated with butylbenzyl phthalate] results in decreased expression of CRMP1 mRNA (PMID 31199487)
